Metabolism and transport in endophytic bacterium SA187
Complete Genome Sequence Analysis of Enterobacter sp. SA187, a Plant Multi-Stress Tolerance Promoting Endophytic Bacterium. Cristina Andrés-Barrao, et al. Front Microbiol. 2017;8:2023. PMC5664417, F5

Overview of the metabolism and transport in endophytic bacterium SA187. Predicted pathways involved in plant–microbe interaction, based on the current annotation of the complete genome sequence SA187. Metabolic flow through each pathway is designated by the direction of the arrow connecting two metabolites. Import or export of solutes is designated by the direction of the arrow through the transporter. ABC transporters: (1) Mineral and organic ion transporters: Sulfate, molybdate, nitrate/nitrite, taurine, sulfonate, iron(III), thiamine, spermidine/putrescine, betaine/proline, osmoprotectant; (2) Saccharide, polyol, lipids transporters: Maltose/maltodextrine, L-arabinose, oligogalacturonide, methyl-galactoside, D-xylose, autoinducer-2 (AI-2), rhamnose, ribose, glycerol-3-phosphate, phospholipid, multiple sugar, simple sugar; (3) Phosphate and amino acid transporters: Phosphate, histidine, glutamine, arginine, glutamate/aspartate, general L-amino acid, cysteine, branched-chain amino acid, urea, D-methionine, polar amino acid; (4) Peptide and nickel transporters: Oligopeptide, dipeptide, cationic peptide, nickel, glutathione, peptide/nickel, microcin C; (5) Metallic cation, iron-siderophore, vitamin B12 transporters: Iron-complex transporter, vitamin B12, zinc, manganese/iron; (6) ABC-2 type and other transporters: lipopolysaccharide, lipoprotein-releasing, putative ABC, ABC-2 type. Phosphotranspherase systems (PTS): (7) Enzyme I and phosphocarrier protein (HPr); (8) Enzyme II: Glucose, N-acetyl-glucosamine, maltose/glucose, maltose, sucrose, beta-glucoside, trehalose, alpha-glucoside, fructose, mannitol, 2-O-A-mannosyl-glycerate, cellobiose, glucitol/sorbitol, galactitol, mannose, fructoselysine, ascorbate. Secretion systems: (9) General (Sec-dependent) secretion system, (10) Tat-dependent secretion system, (11) type 2 secretion system (T2SS), (12) type 6 secretion system (T6SS).

Automatic matches of the figure's words to Homo sapiens gene names (unchecked): NT5E, ATP8A2, WDTC1, ABCB6, SOD1, SOD2, SOD3, CAT, CRAT, GLYAT, PTS, KLK3, SH2B2
